A compound

Properties:
* Formula: C27H46N7O17P3S
* Exact mass: 865.1884
* Mol weight: 865.68

Reactions:
* this compound + (R)-2-Hydroxyisocaproate <=> Isocaproate + (R)-2-Hydroxyisocaproyl-CoA (R11462, EC 2.8.3.24)

This compound is Isocaproyl-CoA.
KEGG compound C21400
Also called: 4-Methylpentanoyl-CoA

Cross-references:
* PubChem: 328082943
